EC 6.3.5.2: GMP synthase (glutamine-hydrolyzing) (part 2 of 2)

Other names: GMP synthetase (glutamine-hydrolyzing)
Class: Ligases (EC 6.-.-.-) > Forming carbon-nitrogen bonds (EC 6.3.-.-) > Carbon--nitrogen ligases with glutamine as amido-N-donor (EC 6.3.5.-)
Reaction catalysed:
- XMP + L-glutamine + ATP + H2O = GMP + L-glutamate + AMP + diphosphate + 2 H(+)
Rhea reactions: XMP + L-glutamine + ATP + H2O = GMP + L-glutamate + AMP + diphosphate + 2 H(+) (RHEA:11680)
Comments:
- Involved in the de novo biosynthesis of guanosine nucleotides.
- An N-terminal glutaminase domain binds L-glutamine and generates ammonia, which is transferred by a substrate-protective tunnel to the ATP-pyrophosphatase domain.
- The enzyme can catalyze the second reaction alone in the presence of ammonia.
- Formerly EC 6.3.4.1.
Cofactors recorded on its proteins: Mg(2+) (21)
Pathways recorded on its proteins:
- Purine metabolism; GMP biosynthesis; GMP from XMP (L-Gln route) (663)

- Marinomonas sp. (strain MWYL1): guaA (A6W2W4)
- Mesoplasma florum (strain ATCC 33453 / NBRC 100688 / NCTC 11704 / L1) (Acholeplasma florum): guaA (Q6F1C4)
- Mesorhizobium japonicum (strain LMG 29417 / CECT 9101 / MAFF 303099) (Mesorhizobium loti (strain MAFF 303099)): guaA (Q987R3)
- Methanobrevibacter smithii (strain ATCC 35061 / DSM 861 / OCM 144 / PS): guaAA (A5UK20)
- Methanocaldococcus jannaschii (strain ATCC 43067 / DSM 2661 / JAL-1 / JCM 10045 / NBRC 100440) (Methanococcus jannaschii): guaAA (Q58970), guaAB (Q58531)
- Methanocella arvoryzae (strain DSM 22066 / NBRC 105507 / MRE50): guaAA (Q0W700), guaAB (Q0W468)
- Methanococcoides burtonii (strain DSM 6242 / NBRC 107633 / OCM 468 / ACE-M): guaAA (Q12UJ5), guaAB (Q12ZP6)
- Methanococcus aeolicus (strain ATCC BAA-1280 / DSM 17508 / OCM 812 / Nankai-3): guaAA (A6UVC9)
- Methanococcus maripaludis (strain C5 / ATCC BAA-1333): guaAA (A4FW79)
- Methanococcus maripaludis (strain C6 / ATCC BAA-1332): guaAA (A9A9L8)
- Methanococcus maripaludis (strain C7 / ATCC BAA-1331): guaAA (A6VH31), guaAB (A6VFI6)
- Methanococcus maripaludis (strain DSM 14266 / JCM 13030 / NBRC 101832 / S2 / LL): guaAA (Q6LXA7), guaAB (Q6LYU3)
- Methanococcus vannielii (strain ATCC 35089 / DSM 1224 / JCM 13029 / OCM 148 / SB): guaAA (A6UQ90), guaAB (A6UN70)
- Methanoculleus marisnigri (strain ATCC 35101 / DSM 1498 / JR1): guaAA (A3CTG9), guaAB (A3CWS6)
- Methanopyrus kandleri (strain AV19 / DSM 6324 / JCM 9639 / NBRC 100938): guaAA (Q8TXV8), guaAB (Q8TYD7)
- Methanoregula boonei (strain DSM 21154 / JCM 14090 / 6A8): guaAA (A7I661), guaAB (A7IA92)
- Methanosarcina acetivorans (strain ATCC 35395 / DSM 2834 / JCM 12185 / C2A): guaAA (Q8THC7), guaAB (Q8THK3)
- Methanosarcina barkeri (strain Fusaro / DSM 804): guaAA (Q46E00), guaAB (Q46D96)
- Methanosarcina mazei (strain ATCC BAA-159 / DSM 3647 / Goe1 / Go1 / JCM 11833 / OCM 88) (Methanosarcina frisia): guaAA (Q8PXF0), guaAB (Q8PXK0)
- Methanosphaera stadtmanae (strain ATCC 43021 / DSM 3091 / JCM 11832 / MCB-3): guaAA (Q2NER5)
- Methanosphaerula palustris (strain ATCC BAA-1556 / DSM 19958 / E1-9c): guaAB (B8GIB2)
- Methanospirillum hungatei JF-1 (strain ATCC 27890 / DSM 864 / NBRC 100397 / JF-1): guaAA (Q2FL30)
- Methanothermobacter thermautotrophicus (strain ATCC 29096 / DSM 1053 / JCM 10044 / NBRC 100330 / Delta H) (Methanobacterium thermoautotrophicum): guaAA (O26805), guaAB (O26806)
- Methanothrix thermoacetophila (strain DSM 6194 / JCM 14653 / NBRC 101360 / PT) (Methanosaeta thermophila): guaAA (A0B5J1)
- Methylibium petroleiphilum (strain ATCC BAA-1232 / LMG 22953 / PM1): guaA (A2SG95)
- Methylobacillus flagellatus (strain ATCC 51484 / DSM 6875 / VKM B-1610 / KT): guaA (Q1H280)
- Methylococcus capsulatus (strain ATCC 33009 / NCIMB 11132 / Bath): guaA (Q60C21)
- Micrococcus luteus (strain ATCC 4698 / DSM 20030 / JCM 1464 / CCM 169 / CCUG 5858 / IAM 1056 / NBRC 3333 / NCIMB 9278 / NCTC 2665 / VKM Ac-2230) (Micrococcus lysodeikticus): guaA (C5CBZ4)
- Moorella thermoacetica (strain ATCC 39073 / JCM 9320): guaA (Q2RGP2)
- Mus musculus (Mouse): Gmps (Q3THK7)
- Mycobacterium bovis (strain ATCC BAA-935 / AF2122/97): guaA (P0A5A2)
- Mycobacterium bovis (strain BCG / Pasteur 1173P2): guaA (A1KP87)
- Mycobacterium bovis (strain BCG / Tokyo 172 / ATCC 35737 / TMC 1019): guaA (C1AHL0)
- Mycobacterium leprae (strain Br4923): guaA (B8ZUE2)
- Mycobacterium leprae (strain TN): guaA (P46810)
- Mycobacterium marinum (strain ATCC BAA-535 / M): guaA (B2HDP0)
- Mycobacterium tuberculosis (strain ATCC 25177 / H37Ra): guaA (A5U871)
- Mycobacterium tuberculosis (strain ATCC 25618 / H37Rv): guaA (P9WMS7)
- Mycobacterium tuberculosis (strain CDC 1551 / Oshkosh): guaA (P9WMS6)
- Mycolicibacterium paratuberculosis (strain ATCC BAA-968 / K-10) (Mycobacterium paratuberculosis): guaA (Q73U79)
- Mycosarcoma maydis (Corn smut fungus) (Ustilago maydis): GUA1 (Q4P763)
- Natranaerobius thermophilus (strain ATCC BAA-1301 / DSM 18059 / JW/NM-WN-LF): guaA (B2A5V5)
- Natronomonas pharaonis (strain ATCC 35678 / DSM 2160 / CIP 103997 / JCM 8858 / NBRC 14720 / NCIMB 2260 / Gabara) (Halobacterium pharaonis): guaAA (Q3ITY2), guaAB (Q3IS14)
- Neisseria gonorrhoeae (strain ATCC 700825 / FA 1090): guaA (Q5F4X9)
- Neisseria gonorrhoeae (strain NCCP11945): guaA (B4RJH7)
- Neisseria meningitidis serogroup A / serotype 4A (strain DSM 15465 / Z2491): guaA (Q9JW60)
- Neisseria meningitidis serogroup B (strain ATCC BAA-335 / MC58): guaA (Q9JXR2)
- Neisseria meningitidis serogroup C (strain 053442): guaA (A9M138)
- Neisseria meningitidis serogroup C / serotype 2a (strain ATCC 700532 / DSM 15464 / FAM18): guaA (A1KRY5)
- Nitratidesulfovibrio vulgaris (strain ATCC 29579 / DSM 644 / CCUG 34227 / NCIMB 8303 / VKM B-1760 / Hildenborough) (Desulfovibrio vulgaris): guaA (Q72D86)
- Nitratidesulfovibrio vulgaris (strain DP4) (Desulfovibrio vulgaris): guaA (A1VEV0)
- Nitratidesulfovibrio vulgaris (strain DSM 19637 / Miyazaki F) (Desulfovibrio vulgaris): guaA (B8DNB9)
- Nitratiruptor sp. (strain SB155-2): guaA (A6Q4N8)
- Nitrobacter hamburgensis (strain DSM 10229 / NCIMB 13809 / X14): guaA (Q1QKC3)
- Nitrobacter winogradskyi (strain ATCC 25391 / DSM 10237 / CIP 104748 / NCIMB 11846 / Nb-255): guaA (Q3SQP4)
- Nitrosococcus oceani (strain ATCC 19707 / BCRC 17464 / JCM 30415 / NCIMB 11848 / C-107): guaA (Q3JDG3)
- Nitrosomonas europaea (strain ATCC 19718 / CIP 103999 / KCTC 2705 / NBRC 14298): guaA (Q82XZ6)
- Nitrosomonas eutropha (strain DSM 101675 / C91 / Nm57): guaA (Q0ADW4)
- Nitrosospira multiformis (strain ATCC 25196 / NCIMB 11849 / C 71): guaA (Q2Y9R9)
- Nocardia farcinica (strain IFM 10152): guaA (Q5Z1E9)
- Nostoc punctiforme (strain ATCC 29133 / PCC 73102): guaA (B2J9G3)
- Nostoc sp. (strain PCC 7120 / SAG 25.82 / UTEX 2576): guaA (Q8YT80)
- Oceanobacillus iheyensis (strain DSM 14371 / CIP 107618 / JCM 11309 / KCTC 3954 / HTE831): guaA (Q8CXK8)
- Oleidesulfovibrio alaskensis (strain ATCC BAA-1058 / DSM 17464 / G20) (Desulfovibrio alaskensis): guaA (Q311X7)
- Opitutus terrae (strain DSM 11246 / JCM 15787 / PB90-1): guaA (B1ZNB4)
- Parabacteroides distasonis (strain ATCC 8503 / DSM 20701 / CIP 104284 / JCM 5825 / NCTC 11152): guaA (A6LD04)
- Paraburkholderia phymatum (strain DSM 17167 / CIP 108236 / LMG 21445 / STM815) (Burkholderia phymatum): guaA (B2JIA0)
- Paraburkholderia phytofirmans (strain DSM 17436 / LMG 22146 / PsJN) (Burkholderia phytofirmans): guaA (B2T5G8)
- Paraburkholderia xenovorans (strain LB400): guaA (Q13XE2)
- Parafrankia sp. (strain EAN1pec): guaA (A8LAX2)
- Parastagonospora nodorum (strain SN15 / ATCC MYA-4574 / FGSC 10173) (Glume blotch fungus) (Phaeosphaeria nodorum): GUA1 (Q0UHC4)
- Parasynechococcus marenigrum (strain WH8102): guaA (Q7UA53)
- Pasteurella multocida (strain Pm70): guaA (Q9CNX8)
- Pectobacterium atrosepticum (strain SCRI 1043 / ATCC BAA-672) (Erwinia carotovora subsp. atroseptica): guaA (Q6D288)
- Pectobacterium carotovorum subsp. carotovorum (strain PC1): guaA (C6DBG3)
- Pediococcus pentosaceus (strain ATCC 25745 / CCUG 21536 / LMG 10740 / 183-1w): guaA (Q03H14)
- Pelagibacter ubique (strain HTCC1062): guaA (Q4FMW8)
- Pelobacter propionicus (strain DSM 2379 / NBRC 103807 / OttBd1): guaA (A1AQJ8)
- Pelodictyon phaeoclathratiforme (strain DSM 5477 / BU-1): guaA (B4SFX7)
- Petrotoga mobilis (strain DSM 10674 / SJ95): guaA (A9BER7)
- Phenylobacterium zucineum (strain HLK1): guaA (B4R9R7)
- Phocaeicola vulgatus (strain ATCC 8482 / DSM 1447 / JCM 5826 / CCUG 4940 / NBRC 14291 / NCTC 11154) (Bacteroides vulgatus): guaA (A6L686)
- Photobacterium profundum (strain SS9): guaA (Q6LU31)
- Photorhabdus laumondii subsp. laumondii (strain DSM 15139 / CIP 105565 / TT01) (Photorhabdus luminescens subsp. laumondii): guaA (Q7N3K4)
- Picosynechococcus sp. (strain ATCC 27264 / PCC 7002 / PR-6) (Agmenellum quadruplicatum): guaA (B1XLR5)
- Picrophilus torridus (strain ATCC 700027 / DSM 9790 / JCM 10055 / NBRC 100828 / KAW 2/3): guaAA (Q6KZC5), guaAB (Q6L1Q1)
- Plasmodium falciparum (isolate 3D7): GMPS (Q8IJR9)
- Polynucleobacter asymbioticus (strain DSM 18221 / CIP 109841 / QLW-P1DMWA-1) (Polynucleobacter necessarius subsp. asymbioticus): guaA (A4SYS2)
- Polynucleobacter necessarius subsp. necessarius (strain STIR1): guaA (B1XTW6)
- Pongo abelii (Sumatran orangutan) (Pongo pygmaeus abelii): GMPS (Q5RA96)
- Porphyromonas gingivalis (strain ATCC 33277 / DSM 20709 / CIP 103683 / JCM 12257 / NCTC 11834 / 2561): guaA (B2RIF9)
- Porphyromonas gingivalis (strain ATCC BAA-308 / W83): guaA (Q7MWL9)
- Prochlorococcus marinus (strain AS9601): guaA (A2BNG3)
- Prochlorococcus marinus (strain MIT 9215): guaA (A8G223)
- Prochlorococcus marinus (strain MIT 9301): guaA (A3PA84)
- Prochlorococcus marinus (strain MIT 9303): guaA (A2C5P2)
- Prochlorococcus marinus (strain MIT 9312): guaA (Q31DE7)
- Prochlorococcus marinus (strain MIT 9313): guaA (Q7V9A9)
- Prochlorococcus marinus (strain MIT 9515): guaA (A2BTY4)
- Prochlorococcus marinus (strain NATL1A): guaA (A2BZD9)
- Prochlorococcus marinus (strain NATL2A): guaA (Q46I26)
- Prochlorococcus marinus (strain SARG / CCMP1375 / SS120): guaA (Q7VEH5)
- Prochlorococcus marinus subsp. pastoris (strain CCMP1986 / NIES-2087 / MED4): guaA (Q7V3N7)
- Proteus mirabilis (strain HI4320): guaA (B4EY59)
- Pseudoalteromonas atlantica (strain T6c / ATCC BAA-1087): guaA (Q15R63)
- Pseudoalteromonas translucida (strain TAC 125): guaA (Q3IHJ1)
- Pseudomonas aeruginosa (strain ATCC 15692 / DSM 22644 / CIP 104116 / JCM 14847 / LMG 12228 / 1C / PRS 101 / PAO1): guaA (Q9HXM6)
- Pseudomonas aeruginosa (strain LESB58): guaA (B7UXJ9)
- Pseudomonas aeruginosa (strain UCBPP-PA14): guaA (Q02RS2)
- Pseudomonas entomophila (strain DSM 28517 / CCUG 61470 / CECT 7985 / L48): guaA (Q1I5K9)
- Pseudomonas fluorescens (strain ATCC BAA-477 / NRRL B-23932 / Pf-5): guaA (Q4K6W4)
- Pseudomonas fluorescens (strain Pf0-1): guaA (Q3K7D0)
- Pseudomonas fluorescens (strain SBW25): guaA (C3K1K0)
- Pseudomonas putida (strain ATCC 47054 / DSM 6125 / CFBP 8728 / NCIMB 11950 / KT2440): guaA (Q88P21)
- Pseudomonas putida (strain ATCC 700007 / DSM 6899 / JCM 31910 / BCRC 17059 / LMG 24140 / F1): guaA (A5VZC3)
- Pseudomonas putida (strain GB-1): guaA (B0KRE6)
- Pseudomonas putida (strain W619): guaA (B1JDH6)
- Pseudomonas savastanoi pv. phaseolicola (strain 1448A / Race 6) (Pseudomonas syringae pv. phaseolicola (strain 1448A / Race 6)): guaA (Q48LY0)
- Pseudomonas syringae pv. syringae (strain B728a): guaA (Q4ZX09)
- Pseudomonas syringae pv. tomato (strain ATCC BAA-871 / DC3000): guaA (Q886X5)
- Psychrobacter arcticus (strain DSM 17307 / VKM B-2377 / 273-4): guaA (Q4FVS5)
- Psychromonas ingrahamii (strain DSM 17664 / CCUG 51855 / 37): guaA (A1SYT6)
- Pyrobaculum aerophilum (strain ATCC 51768 / DSM 7523 / JCM 9630 / CIP 104966 / NBRC 100827 / IM2): guaA (Q8ZT92)
- Pyrococcus abyssi (strain GE5 / Orsay): guaAA (Q9V0I6), guaAB (Q9V0I7)
- Pyrococcus furiosus (strain ATCC 43587 / DSM 3638 / JCM 8422 / Vc1): guaAA (Q8U0R9), guaAB (Q8U0R8)
- Pyrococcus horikoshii (strain ATCC 700860 / DSM 12428 / JCM 9974 / NBRC 100139 / OT-3): guaAA (O59071), guaAB (O59072)
- Ralstonia nicotianae (strain ATCC BAA-1114 / GMI1000) (Ralstonia solanacearum): guaA (Q8XZG4)
- Ralstonia pickettii (strain 12J): guaA (B2UBD1)
- Rattus norvegicus (Rat): Gmps (Q4V7C6)
- Rhizobium etli (strain ATCC 51251 / DSM 11541 / JCM 21823 / NBRC 15573 / CFN 42): guaA (Q2KDG7)
- Rhizobium etli (strain CIAT 652): guaA (B3PYH7)
- Rhizobium johnstonii (strain DSM 114642 / LMG 32736 / 3841) (Rhizobium leguminosarum bv. viciae): guaA (Q1MMJ7)
- Rhizobium leguminosarum bv. trifolii (strain WSM2304): guaA (B5ZYE9)
- Rhizobium meliloti (strain 1021) (Ensifer meliloti) (Sinorhizobium meliloti): guaA (Q92SQ3)
- Rhizobium rhizogenes (strain K84 / ATCC BAA-868) (Agrobacterium radiobacter): guaA (B9J7L1)
- Rhodopirellula baltica (strain DSM 10527 / NCIMB 13988 / SH1): guaA (Q7UFS3)
- Rhodopseudomonas palustris (strain ATCC BAA-98 / CGA009): guaA (P60501)
- Rhodopseudomonas palustris (strain BisB18): guaA (Q212S9)
- Rhodopseudomonas palustris (strain HaA2): guaA (Q2IV75)
- Rhodospirillum rubrum (strain ATCC 11170 / ATH 1.1.1 / DSM 467 / LMG 4362 / NCIMB 8255 / S1): guaA (Q2RXI5)
- Rippkaea orientalis (strain PCC 8801 / RF-1) (Cyanothece sp. (strain PCC 8801)): guaA (B7JXM2)
- Roseobacter denitrificans (strain ATCC 33942 / OCh 114) (Erythrobacter sp. (strain OCh 114)) (Roseobacter denitrificans): guaA (Q165N4)
- Ruegeria pomeroyi (strain ATCC 700808 / DSM 15171 / DSS-3) (Silicibacter pomeroyi): guaA (Q5LRL6)
- Ruegeria sp. (strain TM1040) (Silicibacter sp.): guaA (Q1GGV8)
- Ruminiclostridium cellulolyticum (strain ATCC 35319 / DSM 5812 / JCM 6584 / H10) (Clostridium cellulolyticum): guaA (B8I4P0)
- Ruthia magnifica subsp. Calyptogena magnifica: guaA (A1AXH0)
- Saccharolobus islandicus (strain L.S.2.15 / Lassen #1) (Sulfolobus islandicus): guaAB (C3MJX9)
- Saccharolobus islandicus (strain M.14.25 / Kamchatka #1) (Sulfolobus islandicus): guaAB (C3MRT0)
- Saccharolobus islandicus (strain M.16.27) (Sulfolobus islandicus): guaAB (C3N0R9)
- Saccharolobus islandicus (strain M.16.4 / Kamchatka #3) (Sulfolobus islandicus): guaAB (C4KJU6)
- Saccharolobus islandicus (strain Y.G.57.14 / Yellowstone #1) (Sulfolobus islandicus): guaAB (C3N905)
- Saccharolobus islandicus (strain Y.N.15.51 / Yellowstone #2) (Sulfolobus islandicus): guaAB (C3NMG4)
- Saccharolobus solfataricus (strain ATCC 35092 / DSM 1617 / JCM 11322 / P2) (Sulfolobus solfataricus): guaAA (Q97VZ9), guaAB (Q97TZ8)
- Saccharomyces cerevisiae (strain ATCC 204508 / S288c) (Baker's yeast): GUA1 (P38625)
- Salinibacter ruber (strain DSM 13855 / M31): guaA (Q2S0V0)
- Salmonella agona (strain SL483): guaA (B5F185)
- Salmonella arizonae (strain ATCC BAA-731 / CDC346-86 / RSK2980): guaA (A9MHM5)
- Salmonella choleraesuis (strain SC-B67): guaA (Q57LJ8)
- Salmonella dublin (strain CT_02021853): guaA (B5FR52)
- Salmonella enteritidis PT4 (strain P125109): guaA (B5R569)
- Salmonella gallinarum (strain 287/91 / NCTC 13346): guaA (B5RCX9)
- Salmonella heidelberg (strain SL476): guaA (B4TD82)
- Salmonella newport (strain SL254): guaA (B4T0N7)
- Salmonella paratyphi A (strain AKU_12601): guaA (B5BAZ5)
- Salmonella paratyphi A (strain ATCC 9150 / SARB42): guaA (Q5PI52)
- Salmonella paratyphi B (strain ATCC BAA-1250 / SPB7): guaA (A9N218)
- Salmonella paratyphi C (strain RKS4594): guaA (C0PYP4)
- Salmonella schwarzengrund (strain CVM19633): guaA (B4TR83)
- Salmonella typhi: guaA (Q8Z4Q3)
- Salmonella typhimurium (strain LT2 / SGSC1412 / ATCC 700720): guaA (Q8ZN60)
- Schizosaccharomyces pombe (strain 972 / ATCC 24843) (Fission yeast): gua2 (Q9P772)
- Serratia proteamaculans (strain 568): guaA (A8GHV1)
- Shewanella amazonensis (strain ATCC BAA-1098 / SB2B): guaA (A1S856)
- Shewanella baltica (strain OS155 / ATCC BAA-1091): guaA (A3D6V2)
- Shewanella baltica (strain OS185): guaA (A6WQP0)
- Shewanella baltica (strain OS195): guaA (A9KWW6)
- Shewanella baltica (strain OS223): guaA (B8E9T4)
- Shewanella denitrificans (strain OS217 / ATCC BAA-1090 / DSM 15013): guaA (Q12PS0)
- Shewanella frigidimarina (strain NCIMB 400): guaA (Q085S4)
- Shewanella halifaxensis (strain HAW-EB4): guaA (B0TLJ4)
- Shewanella loihica (strain ATCC BAA-1088 / PV-4): guaA (A3QCH0)
- Shewanella oneidensis (strain ATCC 700550 / JCM 31522 / CIP 106686 / LMG 19005 / NCIMB 14063 / MR-1): guaA (Q8EC52)
- Shewanella pealeana (strain ATCC 700345 / ANG-SQ1): guaA (A8H254)
- Shewanella piezotolerans (strain WP3 / JCM 13877): guaA (B8CKS4)
- Shewanella putrefaciens (strain CN-32 / ATCC BAA-453): guaA (A4Y8T3)
- Shewanella sediminis (strain HAW-EB3): guaA (A8FY04)
- Shewanella sp. (strain ANA-3): guaA (A0KUK2)
- Shewanella sp. (strain MR-4): guaA (Q0HKV2)
- Shewanella sp. (strain MR-7): guaA (Q0HX50)
- Shewanella sp. (strain W3-18-1): guaA (A1RHR0)
- Shewanella woodyi (strain ATCC 51908 / MS32): guaA (B1KLC1)
- Shigella boydii serotype 18 (strain CDC 3083-94 / BS512): guaA (B2TXT2)
- Shigella boydii serotype 4 (strain Sb227): guaA (Q31XY3)
- Shigella dysenteriae serotype 1 (strain Sd197): guaA (Q32D55)
- Shigella flexneri: guaA (Q83QL1)
- Shigella flexneri serotype 5b (strain 8401): guaA (Q0T212)
- Shigella sonnei (strain Ss046): guaA (Q3YZ45)
- Shouchella clausii (strain KSM-K16) (Alkalihalobacillus clausii): guaA (Q5WJI0)
- Sinorhizobium fredii (strain NBRC 101917 / NGR234): guaA (C3MCS5)
- Sinorhizobium medicae (strain WSM419) (Ensifer medicae): guaA (A6UFA3)
- Sodalis glossinidius (strain morsitans): guaA (Q2NS52)
- Solidesulfovibrio magneticus (strain ATCC 700980 / DSM 13731 / RS-1) (Desulfovibrio magneticus): guaA (C4XSN8)
- Spiroplasma kunkelii: guaA (P60502)
- Staphylococcus aureus (strain COL): guaA (Q5HIQ6)
- Staphylococcus aureus (strain JH1): guaA (A6TYP2)
- Staphylococcus aureus (strain JH9): guaA (A5IPX0)
- Staphylococcus aureus (strain MRSA252): guaA (Q6GJQ6)
- Staphylococcus aureus (strain MSSA476): guaA (Q6GC81)
- Staphylococcus aureus (strain MW2): guaA (Q8NY69)
- Staphylococcus aureus (strain Mu3 / ATCC 700698): guaA (A7WY93)
- Staphylococcus aureus (strain Mu50 / ATCC 700699): guaA (P64296)
- Staphylococcus aureus (strain N315): guaA (P99105)
- Staphylococcus aureus (strain NCTC 8325 / PS 47): guaA (Q2G0Y6)
- Staphylococcus aureus (strain Newman): guaA (A6QE71)
- Staphylococcus aureus (strain USA300 / TCH1516): guaA (A8Z0R1)
- Staphylococcus aureus (strain USA300): guaA (Q2FJM5)
- Staphylococcus aureus (strain bovine RF122 / ET3-1): guaA (Q2YVL5)
- Staphylococcus carnosus (strain TM300): guaA (B9DLM7)
- Staphylococcus epidermidis (strain ATCC 12228 / FDA PCI 1200): guaA (Q8CMQ8)
- Staphylococcus epidermidis (strain ATCC 35984 / DSM 28319 / BCRC 17069 / CCUG 31568 / BM 3577 / RP62A): guaA (Q5HRX1)
- Staphylococcus haemolyticus (strain JCSC1435): guaA (Q4L386)
- Staphylococcus saprophyticus subsp. saprophyticus (strain ATCC 15305 / DSM 20229 / NCIMB 8711 / NCTC 7292 / S-41): guaA (Q49UU9)
- Stenotrophomonas maltophilia (strain K279a): guaA (B2FNS1)
- Stenotrophomonas maltophilia (strain R551-3): guaA (B4SSX7)
- Streptococcus agalactiae serotype III (strain NEM316): guaA (Q8E5M8)
- Streptococcus agalactiae serotype Ia (strain ATCC 27591 / A909 / CDC SS700): guaA (Q3K1C0)
- Streptococcus agalactiae serotype V (strain ATCC BAA-611 / 2603 V/R): guaA (Q8DZX7)
- Streptococcus equi subsp. equi (strain 4047): guaA (C0MAM2)
- Streptococcus equi subsp. zooepidemicus (strain H70): guaA (C0MFC7)
- Streptococcus mutans serotype c (strain ATCC 700610 / UA159): guaA (Q8DU81)
- Streptococcus pneumoniae (strain 70585): guaA (C1C842)
- Streptococcus pneumoniae (strain ATCC 700669 / Spain 23F-1): guaA (B8ZKZ5)
- Streptococcus pneumoniae (strain ATCC BAA-255 / R6): guaA (P64298)
- Streptococcus pneumoniae (strain CGSP14): guaA (B2IQR1)
- Streptococcus pneumoniae (strain Hungary19A-6): guaA (B1ICM9)
- Streptococcus pneumoniae (strain JJA): guaA (C1CF29)
- Streptococcus pneumoniae (strain P1031): guaA (C1CLE8)
- Streptococcus pneumoniae (strain Taiwan19F-14): guaA (C1CQS0)
- Streptococcus pneumoniae serotype 19F (strain G54): guaA (B5E5U0)
- Streptococcus pneumoniae serotype 2 (strain D39 / NCTC 7466): guaA (Q04JQ8)
- Streptococcus pneumoniae serotype 4 (strain ATCC BAA-334 / TIGR4): guaA (P64297)
- Streptococcus pyogenes serotype M1: guaA (P64299)
- Streptococcus pyogenes serotype M12 (strain MGAS2096): guaA (Q1JBM8)
- Streptococcus pyogenes serotype M12 (strain MGAS9429): guaA (Q1JLL1)
- Streptococcus pyogenes serotype M18 (strain MGAS8232): guaA (P64300)
- Streptococcus pyogenes serotype M2 (strain MGAS10270): guaA (Q1JGP6)
- Streptococcus pyogenes serotype M28 (strain MGAS6180): guaA (Q48TF6)
- Streptococcus pyogenes serotype M3 (strain ATCC BAA-595 / MGAS315): guaA (P0DB54)
- Streptococcus pyogenes serotype M3 (strain SSI-1): guaA (P0DB55)
- Streptococcus pyogenes serotype M4 (strain MGAS10750): guaA (Q1J6G5)
- Streptococcus pyogenes serotype M49 (strain NZ131): guaA (B5XLN9)
- Streptococcus pyogenes serotype M5 (strain Manfredo): guaA (A2RED2)
- Streptococcus pyogenes serotype M6 (strain ATCC BAA-946 / MGAS10394): guaA (Q5XC20)
- Streptococcus thermophilus (strain ATCC BAA-250 / LMG 18311): guaA (Q5M4P4)
- Streptococcus thermophilus (strain CNRZ 1066): guaA (Q5M029)
- Streptococcus uberis (strain ATCC BAA-854 / 0140J): guaA (B9DUB2)
- Streptomyces avermitilis (strain ATCC 31267 / DSM 46492 / JCM 5070 / NBRC 14893 / NCIMB 12804 / NRRL 8165 / MA-4680): guaA (Q82HM9)
- Streptomyces coelicolor (strain ATCC BAA-471 / A3(2) / M145): guaA (Q9L0H2)
- Sulfolobus acidocaldarius (strain ATCC 33909 / DSM 639 / JCM 8929 / NBRC 15157 / NCIMB 11770): guaAA (Q8X239)
- Sulfurimonas denitrificans (strain ATCC 33889 / DSM 1251) (Thiomicrospira denitrificans (strain ATCC 33889 / DSM 1251)): guaA (Q30TH8)
- Sulfurisphaera tokodaii (strain DSM 16993 / JCM 10545 / NBRC 100140 / 7) (Sulfolobus tokodaii): guaAA (Q974T4), guaAB (Q96Y23)
- Sulfurovum sp. (strain NBC37-1): guaA (A6QBI5)
- Symbiobacterium thermophilum (strain DSM 24528 / JCM 14929 / IAM 14863 / T): guaA (Q67S57)
- Synechococcus sp. (strain ATCC 27144 / PCC 6301 / SAUG 1402/1) (Anacystis nidulans): guaA (Q5N2F8)
- Synechococcus sp. (strain CC9311): guaA (Q0IE37)
- Synechococcus sp. (strain CC9605): guaA (Q3ANK7)
- Synechococcus sp. (strain CC9902): guaA (Q3B0W1)
- Synechocystis sp. (strain ATCC 27184 / PCC 6803 / Kazusa): guaA (P49057)
- Syntrophomonas wolfei subsp. wolfei (strain DSM 2245B / Goettingen): guaA (Q0AW22)
- Syntrophotalea carbinolica (strain DSM 2380 / NBRC 103641 / GraBd1) (Pelobacter carbinolicus): guaA (Q3A590)
- Teredinibacter turnerae (strain ATCC 39867 / T7901): guaA (C5BLU3)
- Thermobifida fusca (strain YX): guaA (Q47LQ0)
- Thermococcus kodakarensis (strain ATCC BAA-918 / JCM 12380 / KOD1) (Pyrococcus kodakaraensis (strain KOD1)): guaAA (Q5JFM4), guaAB (Q5JFM1)
- Thermomicrobium roseum (strain ATCC 27502 / DSM 5159 / P-2): guaA (B9L0W3)
- Thermoplasma acidophilum (strain ATCC 25905 / DSM 1728 / JCM 9062 / NBRC 15155 / AMRC-C165): guaAA (Q9HJM3), guaAB (Q9HIH8)
- Thermoplasma volcanium (strain ATCC 51530 / DSM 4299 / JCM 9571 / NBRC 15438 / GSS1): guaAA (Q979P8), guaAB (Q97C09)
- Thermosipho africanus (strain TCF52B): guaA (B7IHI2)
- Thermosipho melanesiensis (strain DSM 12029 / CIP 104789 / BI429): guaA (A6LKY1)
- Thermosynechococcus vestitus (strain NIES-2133 / IAM M-273 / BP-1): guaA (Q8DGA5)
- Thermotoga maritima (strain ATCC 43589 / DSM 3109 / JCM 10099 / NBRC 100826 / MSB8): guaA (Q9X2E0)
- Thermotoga petrophila (strain ATCC BAA-488 / DSM 13995 / JCM 10881 / RKU-1): guaA (A5ILP6)
- Thermotoga sp. (strain RQ2): guaA (B1LAK3)
- Thermus thermophilus (strain ATCC 27634 / DSM 579 / HB8): guaA (Q5SI28)
- Thermus thermophilus (strain ATCC BAA-163 / DSM 7039 / HB27): guaA (Q72IE5)
- Thiobacillus denitrificans (strain ATCC 25259 / T1): guaA (Q3SI29)
- Tolumonas auensis (strain DSM 9187 / NBRC 110442 / TA 4): guaA (C4L8C4)
- Treponema denticola (strain ATCC 35405 / DSM 14222 / CIP 103919 / JCM 8153 / KCTC 15104): guaA (Q73LZ4)
- Trichormus variabilis (strain ATCC 29413 / PCC 7937) (Anabaena variabilis): guaA (Q3MEA8)
- Tropheryma whipplei (strain TW08/27) (Whipple's bacillus): guaA (Q83ID3)
- Tropheryma whipplei (strain Twist) (Whipple's bacillus): guaA (Q83GZ6)
- Vesicomyosocius okutanii subsp. Calyptogena okutanii (strain HA): guaA (A5CVV4)
- Vibrio atlanticus (strain LGP32) (Vibrio splendidus (strain Mel32)): guaA (B7VJU8)
- Vibrio campbellii (strain ATCC BAA-1116): guaA (A7MU26)
- Vibrio cholerae serotype O1 (strain ATCC 39315 / El Tor Inaba N16961): guaA (Q9KTW2)
- Vibrio cholerae serotype O1 (strain ATCC 39541 / Classical Ogawa 395 / O395): guaA (A5F3F1)
- Vibrio cholerae serotype O1 (strain M66-2): guaA (C3LT21)
- Vibrio parahaemolyticus serotype O3:K6 (strain RIMD 2210633): guaA (Q87S07)
- Vibrio vulnificus (strain CMCP6): guaA (Q8DF07)
- Vibrio vulnificus (strain YJ016): guaA (Q7MNE1)
- Wigglesworthia glossinidia brevipalpis: guaA (Q8D1V0)
- Wolbachia pipientis subsp. Culex pipiens (strain wPip): guaA (B3CPU7)
- Wolbachia pipientis wMel: guaA (Q73IH1)
- Wolbachia sp. subsp. Brugia malayi (strain TRS): guaA (Q5GSJ3)
- Wolbachia sp. subsp. Drosophila simulans (strain wRi): guaA (C0R5H8)
- Wolinella succinogenes (strain ATCC 29543 / DSM 1740 / CCUG 13145 / JCM 31913 / LMG 7466 / NCTC 11488 / FDC 602W) (Vibrio succinogenes): guaA (Q7M8K2)
- Xanthomonas campestris pv. campestris (strain 8004): guaA (Q4UVC5)
- Xanthomonas campestris pv. campestris (strain ATCC 33913 / DSM 3586 / NCPPB 528 / LMG 568 / P 25): guaA (Q8P8Q6)
- Xanthomonas campestris pv. campestris (strain B100): guaA (B0RSB6)
- Xanthomonas citri pv. citri (strain 306): guaA (Q8PK88)
- Xanthomonas euvesicatoria pv. vesicatoria (strain 85-10) (Xanthomonas campestris pv. vesicatoria): guaA (Q3BSP7)
- Xanthomonas oryzae pv. oryzae (strain KACC10331 / KXO85): guaA (Q5H0S2)
- Xanthomonas oryzae pv. oryzae (strain MAFF 311018): guaA (Q2P3Q9)
- Xanthomonas oryzae pv. oryzae (strain PXO99A): guaA (B2SLG1)
- Xylella fastidiosa (strain 9a5c): guaA (Q9PAR6)
- Xylella fastidiosa (strain M12): guaA (B0U3R8)
- Xylella fastidiosa (strain M23): guaA (B2I6W2)
- Xylella fastidiosa (strain Temecula1 / ATCC 700964): guaA (Q87BK6)
- Yarrowia lipolytica (strain CLIB 122 / E 150) (Yeast) (Candida lipolytica): GUA1 (Q6CEF3)
- Yersinia enterocolitica serotype O:8 / biotype 1B (strain NCTC 13174 / 8081): guaA (A1JKT2)
- Yersinia pestis: guaA (Q8ZCU4)
- Yersinia pestis (strain Pestoides F): guaA (A4TMS8)
- Yersinia pestis bv. Antiqua (strain Angola): guaA (A9R7Z2)
- Yersinia pestis bv. Antiqua (strain Antiqua): guaA (Q1C5J6)
- Yersinia pestis bv. Antiqua (strain Nepal516): guaA (Q1CK82)
- Yersinia pseudotuberculosis serotype I (strain IP32953): guaA (Q668A8)
- Yersinia pseudotuberculosis serotype IB (strain PB1/+): guaA (B2K9P0)
- Yersinia pseudotuberculosis serotype O:1b (strain IP 31758): guaA (A7FFZ9)
- Yersinia pseudotuberculosis serotype O:3 (strain YPIII): guaA (B1JSB0)
- Zymomonas mobilis subsp. mobilis (strain ATCC 31821 / ZM4 / CP4): guaA (Q5NN19)
